EC 2.3.1.287: phthioceranic/hydroxyphthioceranic acid synthase

Other names: PKS2
Class: Transferases (EC 2.-.-.-) > Acyltransferases (EC 2.3.-.-) > Transferring groups other than amino-acyl groups (EC 2.3.1.-)
Reaction catalysed:
- hexadecanoyl-[(hydroxy)phthioceranic acid synthase] + 8 (S)-methylmalonyl-CoA + 16 NADPH + 24 H(+) = C40-phthioceranyl-[(hydroxy)phthioceranic acid synthase] + 8 CO2 + 16 NADP(+) + 8 CoA + 8 H2O
- hexadecanoyl-[(hydroxy)phthioceranic acid synthase] + 7 (S)-methylmalonyl-CoA + 14 NADPH + 21 H(+) = C37-phthioceranyl-[(hydroxy)phthioceranic acid synthase] + 7 CO2 + 14 NADP(+) + 7 CoA + 7 H2O
Rhea reactions: hexadecanoyl-[(hydroxy)phthioceranic acid synthase] + 8 (S)-methylmalonyl-CoA + 16 NADPH + 24 H(+) = C40-phthioceranyl-[(hydroxy)phthioceranic acid synthase] + 8 CO2 + 16 NADP(+) + 8 CoA + 8 H2O (RHEA:58904); hexadecanoyl-[(hydroxy)phthioceranic acid synthase] + 7 (S)-methylmalonyl-CoA + 14 NADPH + 21 H(+) = C37-phthioceranyl-[(hydroxy)phthioceranic acid synthase] + 7 CO2 + 14 NADP(+) + 7 CoA + 7 H2O (RHEA:58908)
Comments:
- This mycobacterial polyketide enzyme produces the hepta- and octa-methylated fatty acids known as phthioceranic acids, and presumably their hydroxylated versions.
- Formation of hepta- and octamethylated products depends on whether the enzyme incorporates seven or eight methylmalonyl-CoA extender units, respectively.
- Formation of hydroxylated products may result from the enzyme skipping the dehydratase (DH) and enoylreductase (ER) domains during the first cycle of condensation.
Cofactors recorded on its proteins: pantetheine 4'-phosphate (5)
Pathways recorded on its proteins:
- Lipid metabolism; fatty acid biosynthesis (3)
- Glycolipid metabolism; sulfolipid-1 biosynthesis (3)

Swiss-Prot proteins (5 in 5 organisms):
- Mycobacterium bovis (strain ATCC BAA-935 / AF2122/97): pks2 (Q7TVK8)
- Mycobacterium bovis (strain BCG / Pasteur 1173P2): pks2 (A1KQG0)
- Mycobacterium tuberculosis (strain ATCC 25177 / H37Ra): pks2 (A5U9F4)
- Mycobacterium tuberculosis (strain ATCC 25618 / H37Rv): pks2 (P9WQE9)
- Mycobacterium tuberculosis (strain CDC 1551 / Oshkosh): pks2 (P9WQE8)
